Genistein (part 5 of 5)
Rattus norvegicus, Comparative Toxicogenomics Database, MeSH D019833

- [Genistein affects cholesterol metabolic process] which results in decreased abundance of Cholesterol, in Plasma (PMID 39954026)
- Genistein inhibits the reaction [2-amino-1-methyl-6-phenylimidazo(4,5-b)pyridine results in increased DNA modification], in Colon (PMID 10647909)
- [Genistein co-treated with daidzein co-treated with glycitin co-treated with genistin co-treated with daidzin co-treated with glycitein] affects estrus, in Vagina (PMID 28964809)
- Genistein results in decreased fat cell differentiation, in Bone Marrow, Mesenchymal Stem Cells, Cells, Cultured (PMID 21877759)
- Genistein affects fatty acid metabolic process, in Plasma (PMID 39954026)
- [Genistein affects fatty acid metabolic process] which results in decreased abundance of Arachidonic Acid, in Plasma (PMID 39954026)
- [Genistein affects fatty acid metabolic process] which results in decreased abundance of behenic acid, in Plasma (PMID 39954026)
- [Genistein affects fatty acid metabolic process] which results in decreased abundance of Docosahexaenoic Acids, in Plasma (PMID 39954026)
- [Genistein affects fatty acid metabolic process] which results in decreased abundance of Eicosanoic Acids, in Plasma (PMID 39954026)
- [Genistein affects fatty acid metabolic process] which results in decreased abundance of elaidic acid, in Plasma (PMID 39954026)
- [Genistein affects fatty acid metabolic process] which results in decreased abundance of lignoceric acid, in Plasma (PMID 39954026)
- [Genistein affects fatty acid metabolic process] which results in decreased abundance of Myristic Acid, in Plasma (PMID 39954026)
- [Genistein affects fatty acid metabolic process] which results in decreased abundance of nervonic acid, in Plasma (PMID 39954026)
- [Genistein affects fatty acid metabolic process] which results in decreased abundance of stearic acid, in Plasma (PMID 39954026)
- [Genistein affects fatty acid metabolic process] which results in decreased abundance of tricosanoic acid, in Plasma (PMID 39954026)
- [Genistein affects fatty acid metabolic process] which results in increased abundance of 3-Hydroxybutyric Acid, in Plasma (PMID 39954026)
- Genistein affects galactose metabolic process, in Plasma (PMID 39954026)
- [Genistein affects galactose metabolic process] which results in decreased abundance of Galactose, in Plasma (PMID 39954026)
- Genistein inhibits the reaction [Aluminum Chloride results in decreased glutathione biosynthetic process], in Brain (PMID 28552514)
- Genistein inhibits the reaction [Galactosamine results in decreased glutathione biosynthetic process], in Liver (PMID 25620059)
- Genistein results in increased glutathione derivative biosynthetic process, in Heart (PMID 10647909)
- [Folic Acid co-treated with Genistein] inhibits the reaction [amyloid beta-protein (31-35) affects glutathione metabolic process], in Cerebral Cortex, Neurons, Cells, Cultured, Mitochondria (PMID 21205217)
- [Genistein affects the susceptibility to Paraquat] which results in increased glutathione metabolic process, in Liver (PMID 34214573)
- [[Genistein affects the susceptibility to Paraquat] which results in increased glutathione metabolic process] which results in increased abundance of Glutathione, in Liver (PMID 34214573)
- Genistein inhibits the reaction [amyloid beta-protein (31-35) affects glutathione metabolic process], in Cerebral Cortex, Neurons, Cells, Cultured, Mitochondria (PMID 21205217)
- Genistein inhibits the reaction [[mono-(2-ethylhexyl)phthalate affects glutathione metabolic process] which results in decreased abundance of Glutathione], in Sertoli Cells, Cells, Cultured (PMID 29259978)
- Genistein inhibits the reaction [Aluminum Chloride results in decreased glutathione peroxidase activity], in Brain (PMID 28552514)
- Genistein inhibits the reaction [Diethylhexyl Phthalate results in decreased glutathione peroxidase activity], in Testis (PMID 29328408)
- Genistein affects hormone metabolic process, in Plasma (PMID 39954026)
- [Genistein affects hormone metabolic process] which results in decreased abundance of Normetanephrine, in Plasma (PMID 39954026)
- [Genistein affects hormone metabolic process] which results in decreased abundance of Progesterone, in Plasma (PMID 39954026)
- [Genistein affects hormone metabolic process] which results in decreased abundance of Testosterone, in Plasma (PMID 39954026)
- Genistein affects indole metabolic process, in Plasma (PMID 39954026)
- [Genistein affects indole metabolic process] which results in decreased abundance of Indican, in Plasma (PMID 39954026)
- Genistein affects inositol metabolic process, in Plasma (PMID 39954026)
- [Genistein affects inositol metabolic process] which results in decreased abundance of 3-hydroxyindole, in Plasma (PMID 39954026)
- [Genistein affects inositol metabolic process] which results in decreased abundance of Inositol, in Plasma (PMID 39954026)
- Genistein affects lactate metabolic process, in Plasma (PMID 39954026)
- [Genistein affects lactate metabolic process] which results in decreased abundance of Lactic Acid, in Plasma (PMID 39954026)
- Genistein inhibits the reaction [Aluminum Chloride results in increased L-aspartate:2-oxoglutarate aminotransferase activity], in Serum (PMID 28552514)
- Genistein inhibits the reaction [Aluminum Chloride results in increased lipid catabolic process], in Brain (PMID 28552514)
- Genistein affects lipid metabolic process, in Plasma (PMID 39954026)
- [Genistein affects lipid metabolic process] which results in decreased abundance of alpha-glycerophosphoric acid, in Plasma (PMID 39954026)
- [Genistein affects lipid metabolic process] which results in decreased abundance of choline plasmalogens, in Plasma (PMID 39954026)
- [Genistein affects lipid metabolic process] which results in decreased abundance of gamma-Linolenic Acid, in Plasma (PMID 39954026)
- [Genistein affects lipid metabolic process] which results in decreased abundance of Lysophosphatidylcholines, in Plasma (PMID 39954026)
- [Genistein affects lipid metabolic process] which results in decreased abundance of phosphatidal ethanolamines, in Plasma (PMID 39954026)
- [Genistein affects lipid metabolic process] which results in decreased abundance of Sphingomyelins, in Plasma (PMID 39954026)
- [Genistein affects lipid metabolic process] which results in increased abundance of Diglycerides, in Plasma (PMID 39954026)
- [Genistein affects lipid metabolic process] which results in increased abundance of Triglycerides, in Plasma (PMID 39954026)
- Genistein inhibits the reaction [2-amino-1-methyl-6-phenylimidazo(4,5-b)pyridine results in increased lipid oxidation], in Plasma (PMID 10647909)
- Genistein inhibits the reaction [[2-amino-1-methyl-6-phenylimidazo(4,5-b)pyridine results in increased lipid oxidation] which results in increased abundance of Malondialdehyde], in Plasma (PMID 10647909)
- Genistein inhibits the reaction [[Diethylhexyl Phthalate results in increased lipid oxidation] which results in increased abundance of Malondialdehyde], in Testis (PMID 29328408)
- Genistein inhibits the reaction [[mono-(2-ethylhexyl)phthalate results in increased lipid oxidation] which results in increased abundance of Thiobarbituric Acid Reactive Substances], in Sertoli Cells, Cells, Cultured (PMID 29259978)
- Genistein inhibits the reaction [Paraquat results in increased lipid oxidation], in Liver (PMID 34214573)
- Genistein inhibits the reaction [[Paraquat results in increased lipid oxidation] which results in increased abundance of Malondialdehyde], in Liver (PMID 34214573)
- Genistein affects malate metabolic process, in Plasma (PMID 39954026)
- [Genistein affects malate metabolic process] which results in decreased abundance of Malates, in Plasma (PMID 39954026)
- Genistein affects the reaction [Diethylhexyl Phthalate affects male gonad development], in Testis (PMID 29328408)
- [Genistein co-treated with Diethylhexyl Phthalate] affects male gonad development, in Epididymis (PMID 23959011)
- Genistein inhibits the reaction [bisphenol A results in increased mammary duct terminal end bud growth], in Mammary Glands, Animal (PMID 27178563)
- [Genistein co-treated with daidzein co-treated with glycitin co-treated with genistin co-treated with daidzin co-treated with glycitein] affects metestrus, in Vagina (PMID 28964809)
- [Genistein co-treated with vinclozolin] results in increased modulation of biological quality in another organism, in Testis (PMID 32827888)
- [[Genistein co-treated with vinclozolin] results in increased modulation of biological quality in another organism] which results in increased regulation of DNA-templated transcription, in Testis (PMID 32827888)
- [[[Genistein co-treated with vinclozolin] results in increased modulation of biological quality in another organism] which results in increased regulation of DNA-templated transcription] which results in increased expression of SYCP3 mRNA, in Testis (PMID 32827888)
- Genistein results in increased modulation of biological quality in another organism, in Testis (PMID 32827888)
- [Genistein results in increased modulation of biological quality in another organism] which results in increased regulation of DNA-templated transcription, in Testis (PMID 32827888)
- [[Genistein results in increased modulation of biological quality in another organism] which results in increased regulation of DNA-templated transcription] which results in decreased expression of CASP3 mRNA, in Testis (PMID 32827888)
- [[Genistein results in increased modulation of biological quality in another organism] which results in increased regulation of DNA-templated transcription] which results in decreased expression of CYP17A1 mRNA, in Testis (PMID 32827888)
- [[Genistein results in increased modulation of biological quality in another organism] which results in increased regulation of DNA-templated transcription] which results in decreased expression of DAZL mRNA, in Testis (PMID 32827888)
- [[Genistein results in increased modulation of biological quality in another organism] which results in increased regulation of DNA-templated transcription] which results in decreased expression of FAS mRNA, in Testis (PMID 32827888)
- [[Genistein results in increased modulation of biological quality in another organism] which results in increased regulation of DNA-templated transcription] which results in decreased expression of HSD3B1 mRNA, in Testis (PMID 32827888)
- [[Genistein results in increased modulation of biological quality in another organism] which results in increased regulation of DNA-templated transcription] which results in decreased expression of SPO11 mRNA, in Testis (PMID 32827888)
- [[Genistein results in increased modulation of biological quality in another organism] which results in increased regulation of DNA-templated transcription] which results in decreased expression of STAR mRNA, in Testis (PMID 32827888)
- [[Genistein results in increased modulation of biological quality in another organism] which results in increased regulation of DNA-templated transcription] which results in decreased expression of TP53 mRNA, in Testis (PMID 32827888)
- Genistein results in decreased muscle cell development, in Muscle, Skeletal (PMID 24361872)
- Genistein inhibits the reaction [Aluminum Chloride results in increased necrotic cell death], in Cerebral Cortex (PMID 28552514)
- Genistein inhibits the reaction [mono-(2-ethylhexyl)phthalate results in increased necrotic cell death], in Sertoli Cells, Cells, Cultured (PMID 29259978)
- [Genistein co-treated with vinclozolin] results in increased negative regulation of testosterone biosynthetic process, in Testis (PMID 32827888)
- Genistein inhibits the reaction [mono-(2-ethylhexyl)phthalate results in increased negative regulation of testosterone secretion], in Embryo, Mammalian, Testis, Microphysiological Systems (PMID 32566080)
- Genistein promotes the reaction [[NGF protein co-treated with ESR1 protein] results in increased neuron projection development], in PC12 Cells (PMID 25048912)
- Genistein inhibits the reaction [[Dithionite co-treated with Glucose deficiency] results in increased NMDA glutamate receptor activity], in Brain, Neurons, Cells, Cultured (PMID 27238724)
- Genistein affects norepinephrine metabolic process, in Plasma (PMID 39954026)
- [Genistein affects norepinephrine metabolic process] which results in decreased abundance of Norepinephrine, in Plasma (PMID 39954026)
- [Genistein co-treated with Folic Acid] inhibits the reaction [amyloid beta-protein (31-35) affects plasma membrane organization], in Cerebral Cortex, Neurons, Cells, Cultured (PMID 21205217)
- Genistein inhibits the reaction [amyloid beta-protein (31-35) affects plasma membrane organization], in Cerebral Cortex, Neurons, Cells, Cultured (PMID 21205217)
- Genistein inhibits the reaction [Arsenic Trioxide results in increased positive regulation of apoptotic process], in Myocytes, Cardiac (PMID 23363563)
- Genistein inhibits the reaction [Arsenic Trioxide results in increased positive regulation of apoptotic process], in Heart Ventricles, Myocytes, Cardiac, Cells, Cultured (PMID 25144547)
- Genistein promotes the reaction [Arsenic Trioxide results in increased positive regulation of autophagosome assembly], in Heart Ventricles, Myocytes, Cardiac, Cells, Cultured (PMID 25144547)
- Genistein results in increased positive regulation of autophagosome assembly, in Heart Ventricles, Myocytes, Cardiac, Cells, Cultured (PMID 25144547)
- Genistein results in increased positive regulation of cell size, in Adipose Tissue, Adipocytes, White (PMID 24361872)
- Genistein inhibits the reaction [Arsenic Trioxide results in increased positive regulation of cytosolic calcium ion concentration], in Myocytes, Cardiac (PMID 23363563)
- Genistein inhibits the reaction [Arsenic Trioxide results in increased positive regulation of cytosolic calcium ion concentration], in Cells, Cultured (PMID 23363563)
- Genistein inhibits the reaction [bisphenol A results in increased positive regulation of epithelial cell proliferation], in Prostate, Epithelium (PMID 26260748)
- [Genistein co-treated with daidzein co-treated with glycitin co-treated with genistin co-treated with daidzin co-treated with glycitein] results in decreased positive regulation of estradiol secretion, in Serum (PMID 28964809)
- [Genistein co-treated with daidzein co-treated with glycitin co-treated with genistin co-treated with daidzin co-treated with glycitein] results in decreased positive regulation of estradiol secretion, in Granulosa Cells, Cells, Cultured (PMID 28964809)
- Genistein results in decreased positive regulation of glutathione peroxidase activity, in Erythrocytes (PMID 10647909)
- [Taurine co-treated with epigallocatechin gallate co-treated with Genistein] inhibits the reaction [Carbon Tetrachloride results in decreased positive regulation of glutathione peroxidase activity], in Liver (PMID 25448286)
- Genistein inhibits the reaction [Collagen Type II results in increased positive regulation of inflammatory response], in Foot (PMID 18499367)
- Genistein inhibits the reaction [Arsenic Trioxide results in increased positive regulation of MAPK cascade], in Myocytes, Cardiac (PMID 23363563)
- Genistein inhibits the reaction [Arsenic Trioxide results in increased positive regulation of MAPK cascade], in Cells, Cultured (PMID 23363563)
- Genistein inhibits the reaction [Arsenic Trioxide results in increased positive regulation of MAP kinase activity], in Cells, Cultured (PMID 23363563)
- Genistein inhibits the reaction [Arsenic Trioxide results in increased positive regulation of MAP kinase activity], in Myocytes, Cardiac (PMID 23363563)
- [Diethylhexyl Phthalate co-treated with Genistein] results in increased positive regulation of mast cell chemotaxis, in Testis (PMID 25031359)
- Genistein inhibits the reaction [Arsenic Trioxide results in decreased positive regulation of mitochondrial membrane potential], in Heart Ventricles, Myocytes, Cardiac, Cells, Cultured (PMID 25144547)
- Genistein results in increased positive regulation of organ growth, in Uterus (PMID 29217487)
- [Genistein co-treated with daidzein co-treated with glycitin co-treated with genistin co-treated with daidzin co-treated with glycitein] results in decreased positive regulation of progesterone secretion, in Granulosa Cells, Cells, Cultured (PMID 28964809)
- Genistein inhibits the reaction [Arsenic Trioxide results in increased positive regulation of reactive oxygen species biosynthetic process], in Heart Ventricles, Myocytes, Cardiac, Cells, Cultured (PMID 25144547)
- Genistein inhibits the reaction [Arsenic Trioxide results in decreased positive regulation of superoxide dismutase activity], in Heart Ventricles, Myocytes, Cardiac, Cells, Cultured (PMID 25144547)
- Genistein results in decreased positive regulation of superoxide dismutase activity, in Erythrocytes (PMID 10647909)
- [Taurine co-treated with epigallocatechin gallate co-treated with Genistein] inhibits the reaction [Carbon Tetrachloride results in decreased positive regulation of superoxide dismutase activity], in Liver (PMID 25448286)
- Genistein inhibits the reaction [mono-(2-ethylhexyl)phthalate results in increased positive regulation of testosterone secretion], in Testis, Microphysiological Systems (PMID 26316063)
- Genistein results in increased positive regulation of T-helper 1 cell activation, in Immune System (PMID 18499367)
- Genistein results in increased positive regulation of T-helper 1 cell cytokine production, in Immune System (PMID 18499367)
- Genistein inhibits the reaction [5-nitro-2-(3-phenylpropylamino)benzoic acid results in increased positive regulation of voltage-gated potassium channel activity involved in ventricular cardiac muscle cell action potential repolarization], in Heart Ventricles, Myocytes, Cardiac, Cells, Cultured (PMID 17303647)
- Genistein inhibits the reaction [Niflumic Acid results in increased positive regulation of voltage-gated potassium channel activity involved in ventricular cardiac muscle cell action potential repolarization], in Heart Ventricles, Myocytes, Cardiac, Cells, Cultured (PMID 17303647)
- Genistein inhibits the reaction [bisphenol A affects prostate gland stromal morphogenesis], in Prostate (PMID 26260748)
- Genistein inhibits the reaction [bisphenol A affects prostate glandular acinus morphogenesis], in Prostate (PMID 26260748)
- Genistein inhibits the reaction [Fructose results in increased protein localization to nucleus], in Kidney (PMID 21704028)
- Genistein inhibits the reaction [[Fructose results in increased protein localization to nucleus] which affects the localization of RELA protein], in Kidney (PMID 21704028)
- Genistein inhibits the reaction [Galactosamine results in increased protein modification process], in Liver (PMID 27876602)
- Genistein inhibits the reaction [Paraquat results in increased protein modification process], in Liver (PMID 34214573)
- Genistein inhibits the reaction [[Paraquat results in increased protein modification process] promotes the reaction [4-hydroxy-2-nonenal binds to Amino Acids]], in Liver (PMID 34214573)
- Genistein results in decreased proton-transporting ATPase activity, rotational mechanism, in Brain, Mitochondria (PMID 10882397)
- [Resveratrol co-treated with Genistein] results in decreased proton-transporting ATPase activity, rotational mechanism, in Brain, Mitochondria (PMID 10882397)
- Genistein inhibits the reaction [lead acetate results in increased reactive oxygen species biosynthetic process], in PC12 Cells (PMID 26797587)
- [Genistein co-treated with Folic Acid] inhibits the reaction [[amyloid beta-protein (31-35) affects reactive oxygen species metabolic process] which results in increased abundance of Reactive Oxygen Species], in Cerebral Cortex, Neurons, Cells, Cultured, Intracellular Space (PMID 21205217)
- Genistein inhibits the reaction [[amyloid beta-protein (31-35) affects reactive oxygen species metabolic process] which results in increased abundance of Reactive Oxygen Species], in Cerebral Cortex, Neurons, Cells, Cultured, Intracellular Space (PMID 21205217)
- Genistein inhibits the reaction [[mono-(2-ethylhexyl)phthalate results in increased reactive oxygen species metabolic process] which results in increased abundance of Reactive Oxygen Species], in Sertoli Cells, Cells, Cultured (PMID 29259978)
- Genistein inhibits the reaction [Fructose affects regulation of collagen metabolic process], in Kidney (PMID 21704028)
- [Folic Acid co-treated with Genistein] inhibits the reaction [amyloid beta-protein (31-35) affects regulation of mitochondrial membrane potential], in Cerebral Cortex, Neurons, Cells, Cultured, Mitochondria (PMID 21205217)
- Genistein inhibits the reaction [amyloid beta-protein (31-35) affects regulation of mitochondrial membrane potential], in Cerebral Cortex, Neurons, Cells, Cultured, Mitochondria (PMID 21205217)
- Genistein affects the reaction [Estrogens results in increased regulation of transcription by RNA polymerase II], in Uterus (PMID 27478869)
- Genistein affects response to bisphenol A, in Mammary Glands, Animal (PMID 27178563)
- Genistein results in decreased response to lipid, in Tissues (PMID 27171397)
- [Genistein results in decreased response to lipid] which results in decreased susceptibility to Dietary Fats, in Tissues (PMID 27171397)
- Genistein affects sensory perception of sweet taste (PMID 23410115)
- Genistein promotes the reaction [vinclozolin affects sensory perception of sweet taste] (PMID 23410115)
- vinclozolin promotes the reaction [Genistein affects sensory perception of sweet taste] (PMID 23410115)
- Genistein affects the reaction [Diethylhexyl Phthalate affects spermatogenesis], in Testis (PMID 29328408)
- Genistein results in decreased spermatogenesis, in Testis (PMID 32827888)
- Genistein affects spermidine metabolic process, in Plasma (PMID 39954026)
- [Genistein affects spermidine metabolic process] which results in decreased abundance of Spermidine, in Plasma (PMID 39954026)
- Genistein affects steroid metabolic process, in Plasma (PMID 39954026)
- [Genistein affects steroid metabolic process] which results in decreased abundance of campesterol, in Plasma (PMID 39954026)
- [Genistein affects steroid metabolic process] which results in decreased abundance of gamma-sitosterol, in Plasma (PMID 39954026)
- [Genistein affects steroid metabolic process] which results in decreased abundance of Glycochenodeoxycholic Acid, in Plasma (PMID 39954026)
- Genistein inhibits the reaction [Aluminum Chloride results in decreased superoxide dismutase activity], in Brain (PMID 28552514)
- Genistein inhibits the reaction [Diethylhexyl Phthalate results in decreased superoxide dismutase activity], in Testis (PMID 29328408)
- Genistein inhibits the reaction [mono-(2-ethylhexyl)phthalate results in decreased superoxide dismutase activity], in Sertoli Cells, Cells, Cultured (PMID 29259978)
- [Genistein co-treated with Diethylhexyl Phthalate] affects testosterone biosynthetic process, in Serum (PMID 23959011)
- [[Genistein co-treated with Diethylhexyl Phthalate] affects testosterone biosynthetic process] which results in increased abundance of Testosterone, in Serum (PMID 23959011)
- Genistein affects testosterone secretion, in Fetus, Serum (PMID 35722060)
- [Genistein affects testosterone secretion] which results in decreased abundance of Testosterone, in Fetus, Serum (PMID 35722060)
- Genistein inhibits the reaction [Dietary Fats results in decreased triglyceride homeostasis], in Liver (PMID 27171397)
- Genistein inhibits the reaction [Dietary Fats results in decreased triglyceride homeostasis], in Serum (PMID 27171397)
- Genistein inhibits the reaction [[Dietary Fats results in decreased triglyceride homeostasis] which results in increased abundance of Triglycerides], in Liver (PMID 27171397)
- Genistein inhibits the reaction [[Dietary Fats results in decreased triglyceride homeostasis] which results in increased abundance of Triglycerides], in Serum (PMID 27171397)
- Genistein affects ubiquinone metabolic process, in Plasma (PMID 39954026)
- [Genistein affects ubiquinone metabolic process] which results in increased abundance of ubiquinone 9, in Plasma (PMID 39954026)
- Genistein affects uracil metabolic process, in Plasma (PMID 39954026)
- [Genistein affects uracil metabolic process] which results in decreased abundance of Uracil, in Plasma (PMID 39954026)
- Genistein affects uridine metabolic process, in Plasma (PMID 39954026)
- [Genistein affects uridine metabolic process] which results in decreased abundance of Pseudouridine, in Plasma (PMID 39954026)
- Genistein results in increased uterine epithelium development, in Uterus (PMID 24487097)
- Genistein results in increased uterine gland development, in Uterus (PMID 24487097, 29217487)
- Genistein affects vitamin E metabolic process, in Plasma (PMID 39954026)
- [Genistein affects vitamin E metabolic process] which results in decreased abundance of alpha-Tocopherol, in Plasma (PMID 39954026)
- Genistein results in increased white fat cell proliferation, in Adipose Tissue, Adipocytes, White (PMID 24361872)
- Genistein affects xanthine metabolic process, in Plasma (PMID 39954026)
- [Genistein affects xanthine metabolic process] which results in decreased abundance of Uric Acid, in Plasma (PMID 39954026)
